Protein complexes predicted from mass spectrometry experiments, hu.MAP 3.0, confidence level 1 of 6 (1 is the highest)
Organism: Homo sapiens
Each line gives the genes, then the name.

ALAS1, DUSP19 -> Complex 04440.1
PRRC2A, G3BP1 -> Complex 04441.1
PLEKHA8, PLEKHA3 -> Complex 04442.1
HOGA1, KLHL36, PACRG -> Complex 04443.1
E2F8, IFRD2 -> Complex 04444.1
PPP5C, RAB41, ANKK1, FSCN3 -> Complex 04445.1
ENTREP3, BTN2A2, WRNIP1, RHBDD3 -> Complex 04446.1
EN2, ISX, CMC2 -> Complex 04447.1
CTH, TMEM35B -> Complex 04448.1
SAFB2, MPHOSPH8 -> Complex 04449.1
ATE1, DPH3, QKI -> Complex 04450.1
GFOD2, RALGAPA1, RALGAPB, CARD10, GFOD1, NKIRAS2 -> Complex 04451.1
LYN, NF2, GPRC5A -> Complex 04452.1
NTF3, KCTD18, METTL5 -> Complex 04453.1
GSK3A, RCAN1 -> Complex 04454.1
F5, OLR1, OPTC -> Complex 04455.1
TCP11L2, TUBA1C -> Complex 04456.1
ZNF254, ZNF479 -> Complex 04457.1
BAG4, C3orf38 -> Complex 04458.1
ATOX1, TLX3 -> Complex 04459.1
CPD, BMP4, HSPA13, DSC3, IL20RB, C5orf15, ABHD14A, TMEM59 -> Complex 04460.1
AKAP3, PRKAR1A, AKAP19, SCN11A -> Complex 04461.1
UGT2A2, UGT2B15, UGT2A3 -> Complex 04462.1
NUDT6, ISCA1 -> Complex 04463.1
CYP3A4, CYP3A5, CYP3A7 -> Complex 04464.1
ANXA3, GNG8 -> Complex 04465.1
CLEC3B, RIPPLY3, RINL, TIFA -> Complex 04466.1
TMEM185A, TMEM185B -> Complex 04467.1
CDK5, CCNI, CDK5R1, CNPPD1 -> Complex 04468.1
IPO5, RANBP6, ARMCX3 -> Complex 04469.1
SELENOM, NENF -> Complex 04470.1
PPIB, NID2, PILRA -> Complex 04471.1
PTMA, PPIL3, PLCL2 -> Complex 04472.1
CLCA1, CLCA4 -> Complex 04473.1
SARS1, SIRT2, GPAM -> Complex 04474.1
PIGU, TMEM161A -> Complex 04475.1
FAM171A2, SGCA, MICB -> Complex 04476.1
VAV2, SHC2, SDR39U1 -> Complex 04477.1
ADNP, ZNF581 -> Complex 04478.1
EPHA8, EFNA5 -> Complex 04479.1
